Organism: Homo sapiens
Source: TRRUST v2
Content: regulatory links found by sentence-based text mining and checked by hand

Activated targets (1):
- MMP13 (matrix metallopeptidase 13): PMID 19437536

Repressed targets (1):
- BCL2 (BCL2 apoptosis regulator): PMID 15748897

Targets, direction not stated (1):
- TMEM71 (transmembrane protein 71): PMID 20676127

Transcription factor: ING2 (inhibitor of growth family member 2)
